EC 2.2.1.7: 1-deoxy-D-xylulose-5-phosphate synthase (BRENDA) (part 5 of 5)
Reaction: pyruvate + D-glyceraldehyde 3-phosphate = 1-deoxy-D-xylulose 5-phosphate + CO2

Protein in Morinda citrifolia: studied in [Han 2003]
Natural substrates and products in Morinda citrifolia: pyruvate + D-glyceraldehyde 3-phosphate -> 1-deoxy-D-xylulose 5-phosphate + CO2 (the enzyme catalyzes the first step of the methyl-D-erythritol 4-phosphate pathway. Antraquinone biosynthesis is regulated at the transcriptional level of the DXS gene) [Han 2003]

Protein in Agrobacterium tumefaciens KCCM 10413: gene dxs11 [Lee 2007]
Natural substrates and products in Agrobacterium tumefaciens KCCM 10413: pyruvate + D-glyceraldehyde 3-phosphate -> 1-deoxy-D-xylulose 5-phosphate + CO2 [Lee 2007]

Protein in Deinococcus radiodurans DSM 20539: dxs (Q9RUB5) [Handa 2018, White 2016]
Natural substrates and products in Deinococcus radiodurans DSM 20539: pyruvate + D-glyceraldehyde 3-phosphate -> 1-deoxy-D-xylulose 5-phosphate + CO2 [Handa 2018, White 2016]

References:
[Han 2003] Han, Y.S.; Roytrakul, S.; Verberne, M.C.; van der Heijden, R.; Linthorst, H.J.M.; Verpoorte, R. Cloning of a cDNA encoding 1-deoxy-D-xylulose 5-phosphate synthase from Morinda citrifolia and analysis of its expression in relation to anthraquinone accumulation (2003), Plant Sci., 164, 911-917.
[Lee 2007] Lee, J.K.; Oh, D.K.; Kim, S.Y. Cloning and characterization of the dxs gene, encoding 1-deoxy-d-xylulose 5-phosphate synthase from Agrobacterium tumefaciens, and its overexpression in Agrobacterium tumefaciens (2007), J. Biotechnol., 128, 555-566.
[Handa 2018] Handa, S.; Dempsey, D.R.; Ramamoorthy, D.; Cook, N.; Guida, W.C.; Spradling, T.J.; White, J.K.; Woodcock, H.L.; Merkler, D.J. Mechanistic studies of 1-deoxy-D-xylulose-5-phosphate synthase from Deinococcus radiodurans (2018), Biochem. Mol. Biol. J., 4, 2 .
[White 2016] White, J.K.; Handa, S.; Vankayala, S.L.; Merkler, D.J.; Woodcock, H.L. Thiamin diphosphate activation in 1-deoxy-D-xylulose 5-phosphate synthase insights into the mechanism and underlying intermolecular interactions (2016), J. Phys. Chem. B, 120, 9922-9934 .